GDP-4-amino-4,6-dideoxy-alpha-D-N-acetylglucosamine (cpd23760) in ModelSEED biochemistry

formula C18H28N7O14P2, charge -1, mass 629.0; SMILES CC(=O)N[C@H]1[C@@H](OP(=O)([O-])OP(=O)([O-])OC[C@H]2O[C@@H](n3cnc4c(=O)[nH]c(N)nc43)[C@H](O)[C@@H]2O)O[C@H](C)[C@@H]([NH3+])[C@@H]1O; InChIKey RHKVSPQOUBHLQS-BJXVPYKKSA-M

MetaCyc CPD-13163

Formed in:
- L-Glutamate + GDP-2-acetamido-2,6-dideoxy-alpha-D-xylo-hexos-4-ulose <=> 2-Oxoglutarate + GDP-4-amino-4,6-dideoxy-alpha-D-N-acetylglucosamine (rxn22644)
Consumed in:
- Acetyl-CoA + GDP-4-amino-4,6-dideoxy-alpha-D-N-acetylglucosamine <=> CoA + H+ + GDP-2,4-diacetamido-2,4,6-trideoxy-alpha-D-glucopyranose (rxn22645)